Pathway figure: Translation-mediated coordination and regulation of the mechanism model of aging in CRC cells
Paper: A Multi-PTM omics atlas uncovers novel aging regulators in colorectal cancer. Yujie Zhang, et al. BMC Cancer. 2026;26(NA). PMC12849341, F6
Text mining of the figure suggests these Homo sapiens genes: EGF, EGFR, HSPD1, ATM, TP53BP1

Caption: Translation-mediated coordination and regulation of the mechanism model of aging in CRC cells. The schematic diagram integrates the key signaling pathways and core protein nodes involved in PTM regulation, including EGFR signaling inhibition, the ATM-TP53BP1-p21 axis activation, and the HSPD1-mediated mitochondrial stress response. The diagram integrates three major signaling axes: (1) Suppression of the EGFR-RAS-MAPK pathway due to reduced phosphorylation and ubiquitination at specific EGFR residues; (2) Activation of the ATM–TP53BP1-p21 axis via ATM ubiquitination and TP53BP1 phosphorylation; (3) HSPD1 phosphorylation-mediated mitochondrial unfolded protein response (mtUPR). Newly identified modification sites are marked with red stars. Arrows indicate activation, and blunt lines indicate inhibition
